C1b-C2b:*-*:C2c+C6a-C2c+C6a; C5a-C2c:*-*:C2b+C6a+O5a-C2b+C6a+O1a
KEGG reaction class RC01162 (atom-type changes at the reaction centre, the different atoms and the matched atoms)

Substrate-product pairs:
(1E,3E)-4-Hydroxybuta-1,3-diene-1,2,4-tricarboxylate / 4-Carboxy-2-oxo-3-hexenedioate

Reactions:
4-Carboxy-2-oxo-3-hexenedioate <=> (1E,3E)-4-Hydroxybuta-1,3-diene-1,2,4-tricarboxylate (R04482)

Orthologs:
5-carboxymethyl-2-hydroxymuconate isomerase [EC:5.3.3.10] (K01826)
